3,5-di-tert-butyl-4-hydroxybenzoic acid
Mus musculus, Comparative Toxicogenomics Database, MeSH C062323

Effects on cell and tissue processes:
- 3,5-di-tert-butyl-4-hydroxybenzoic acid inhibits the reaction [Tetradecanoylphorbol Acetate results in increased positive regulation of superoxide anion generation], in Macrophages, Cell Line (PMID 10027768)
